Relations of Homo sapiens UBL4B in Comparative Toxicogenomics Database, through Pathway Commons

UBL4B is affected by Resveratrol [PMID 23557933]; aflatoxin B1 [PMID 27153756]; benzo[a]pyrene [PMID 27901495]; bis(2-ethylhexyl) phthalate [PMID 31163220]; tebuconazole [PMID 30458266]; toluene [PMID 26717081].